EC 4.2.3.120: (-)-beta-pinene synthase

Other names: (-)-(1S,5S)-pinene synthase; beta-geraniolene synthase
Class: Lyases (EC 4.-.-.-) > Carbon-oxygen lyases (EC 4.2.-.-) > Acting on phosphates (EC 4.2.3.-)
Reaction catalysed:
- (2E)-geranyl diphosphate = (1S,5S)-beta-pinene + diphosphate
Rhea reactions: (2E)-geranyl diphosphate = (1S,5S)-beta-pinene + diphosphate (RHEA:25496)
Comments:
- Cyclase II of Salvia officinalis (sage) produces about equal parts (-)-alpha-pinene, (-)-beta-pinene and (-)-camphene, plus traces of other monoterpenoids.
- The enzyme can also use (3S)-Linalyl diphosphate (preferred to (3R)-linalyl diphosphate).
- The enzyme from Abies grandis (grand fir) produces roughly equal parts of (-)-alpha-pinene and (-)-beta-pinene.
- Cyclase IV from Pinus contorta (lodgepole pine) produces 63% (-)-beta-pinene, 26% 3-carene, and traces of alpha-pinene.
- Synthase III from Pinus taeda (loblolly pine) forms (-)-beta-pinene with traces of alpha-pinene.
- A cloned enzyme from Artemisia annua (sweet wormwood) gave (-)-beta-pinene with traces of (-)-alpha-pinene.
- The enzyme from Picea sitchensis (Sika spruce) forms 30% (-)-beta-pinene and 70% (-)-alpha-pinene.
- See also EC 4.2.3.119, EC 4.2.3.117 and EC 4.2.3.107.
- Formerly EC 4.1.99.8 and EC 4.2.3.14.
Cofactors recorded on its proteins: Mg(2+) (13), Mn(2+) (13), K(+) (1)
Pathways recorded on its proteins:
- Terpene metabolism; oleoresin biosynthesis (12)
- Secondary metabolite biosynthesis; terpenoid biosynthesis (8)

Swiss-Prot proteins (13 in 6 organisms):
- Abies grandis (Grand fir) (Pinus grandis): ag3 (O24475)
- Artemisia annua (Sweet wormwood): QH6 (Q94G53)
- Picea glauca (White spruce) (Pinus glauca): TPS-Pin-1 (F2XF95), TPS-Pin-2 (F2XF96)
- Picea sitchensis (Sitka spruce) (Pinus sitchensis): TPS-Pin (F2XFA8), Q6XDB5
- Pinus banksiana (Jack pine) (Pinus divaricata): TPS-(-)Apin1 (R9QMY9), TPS-(-)Bpin1 (R9QMR0), TPS-(-)Bpin2 (R9QMW5), TPS-(-)A/Bpin1 (R9QMW1)
- Pinus contorta (Shore pine) (Lodgepole pine): TPS-(-)camp/(+)Apin1 (R9QMY8), TPS-(-)Apin1 (R9QMR3), TPS-(-)Bpin1 (R9QMQ9)
